Reaction: UDP + 1-18:3-2-18:2-digalactosyldiacylglycerol = UDP-alpha-D-galactose + 1-(9Z,12Z,15Z-octadecatrienoyl)-2-acyl-3-[beta-D-galactosyl]-sn-glycerol
Not balanced or not checked.

The same reaction in each source database:
- ModelSEED: UDP-galactose + 1-18:3-2-18:2-monogalactosyldiacylglycerol = UDP + 1-18:3-2-18:2-digalactosyldiacylglycerol

Names: RXNQT-4266.c

Source identifiers: ModelSEED rxn37850
MetaNetX MNXR182497
